Relations of Homo sapiens PTCSC2 in Comparative Toxicogenomics Database, through Pathway Commons

PTCSC2 is affected by Aflatoxin B2 alpha [PMID 30157460]; aflatoxin B1 [PMID 30157460]; aristolochic acid A [PMID 33212167]; silicon dioxide [PMID 34973136].